Regulon: HcpR regulon
Organism: Thermotoga maritima MSB8
Source: RegPrecise 3
Regulator type: Transcription factor
Regulation mode: activator
Size: 2 genes in 2 operons
Method: comparative genomics reconstruction; positions are relative to the first gene's start codon
Biological process: Nitrosative stress response
Effector: Nitric oxide
Regulator family: CRP
Regulator locus tag: TM1171
Regulog: HcpR - Thermotogales

Regulated operons:
Operon hcp
  Site: CCCGTAACAATTGTTACAGA at -87 (score 6.5)
  hcp (TM1172): Hydroxylamine reductase (EC 1.7.-.-)
Operon hcpR
  Site: TCTGTAACAATTGTTACGGG at -28 (score 6.5)
  hcpR (TM1171): Transcriptional regulator HcpR, Crp/Fnr family
